Disruption, action potential generation
Key event 1983, AOP-Wiki

Level of organisation: Cellular
Component: process action potential (GO:0001508), action disrupted
Upstream events: Disruption of sodium channel gating kinetics; Increased, blood potassium concentration
Downstream events: Altered neurotransmission in development; Increased delay in heart electrical conduction
Taxa (evidence): mouse (high), rat (high), human (high)
Life stages: All life stages (high)
Sex: Male (high), Female (high)

Part of:
- Binding to voltage gate sodium channels during development leads to cognitive impairment (AOP 442, as key event)
- Increased Muscarinic M2 Receptor leading to Arrhythmia (AOP 551, as key event)

How it works:
Generation of action potentials (APs)
The action potential is a transient depolarization and repolarization of the membrane that occurs in electrically excitable cells (neurons, cardiac cells, muscle). Due to unequal distribution of charged ions between the inside and outside of the cell, a voltage difference (potential) exists between the intracellular and extracellular sides of the cell membrane. At “resting” levels of activity, this membrane potential is about -70 millivolts. Typically, sodium ions are much higher outside of the cell while potassium ions are higher inside of the cell. The action potential is initiated by a depolarizing stimulus that results in the opening of voltage-gated sodium channels in the membrane. Once a few sodium channels open, this triggers local depolarization opening other nearby VGSC and induction of a rapid depolarization to positive potentials (e.g. +20 mV) of the membrane. This rapid depolarization is due to influx of positively charged sodium ions into the cell through the VGSC. Sodium channels rapidly “inactivate”, closing even if the membrane remains depolarized, limiting the amount of sodium entering the cell and stopping additional depolarization. The VGSC induced depolarization of the membrane causes voltage-gated potassium channels to open, which results in positively charged potassium ions exiting the cell to repolarize the membrane to its resting potential. In myelinated neurons, myelin introduces insulation around the axon that allows depolarization to spread further down the axon with great efficiency. Sodium channel expression is higher around specialized “nodes” in the myelin sheath, nodes of Ranvier. The high concentration of VGSCs at these nodes increase the probability that a sufficient number of VGSC will open on depolarization to reach the threshold for firing an action potential. In this manner the sequestering of VGSC at the node allows the electrical impulse to quickly jump from node to node along the length of the axon, increasing the speed of propagation of the action potential.
The process described above is highly conserved across electrically excitable cells and is described in a generic manner here. Due to the diversity of different neuron types and expression of different combinations of ion channels across those neuron types, differences in the shape and temporal patterns of APs are observed across different cells in the nervous system. The basic components of the action potential as described above are well conserved in neurons from invertebrates to vertebrates including mammals and humans.
For an easy-to-read summary description including figures of action potential generation and propagation, see e.g.
- https://openbooks.lib.msu.edu/neuroscience/chapter/action-potentials/
- https://pressbooks.umn.edu/sensationandperception/chapter/action-potentials/

How it is measured or detected:
The action potential is a cycle of membrane depolarization, hyperpolarization and return to the resting value. It is measured most directly using electrophysiological approaches, which allow measurements to be made on a time scale that is consistent with the speed at which these events occur (milliseconds). Other approaches allow for more indirect assessments of APs using optical and other measures. Typically, these optical approaches do not have the temporal resolution of electrophysiological measurements.
Electrophysiological Techniques for Measurements of Action Potentials
There are a wide variety of electrophysiological techniques that allow for action potential measurement. At their core, all of them allow the recording of changes in either membrane potential or currents flowing across the membrane, and all can do so with high temporal resolution (milliseconds) necessary to record APs. Different configurations each have inherent advantages and disadvantages and the selection of the appropriate technique depends on the specific questions to be addressed by an experiment. All these approaches make use of one or more electrodes to measure the electrical responses (changes in membrane voltage or current) in a cell or group of cells. The electrodes can be of various sizes and shapes, and may be placed inside the cell (intracellular recordings), on the cell (patch clamp recordings), or adjacent to the cell (extracellular recordings). Please, see Khadria, 2022 and Ogden, 1994 for further details.
In patch recording, in contrast to evaluating specific channel activity as described in KE1 for VGSC activation, to evaluate AP, the current clamp configuration is commonly employed. Also distinct from KE1, pharmacological manipulations are not applied so that all channel types can contribute to the AP response - AP requires both sodium and potassium ion flow. The action potential is reflected in a rapid fluctuation in voltage.
In the intracellular recording, sharp glass microelectrodes are inserted directly into the intracellular space of the neuron and membrane voltage is measured. Membrane voltage increases dramatically once a threshold depolarization is reached and an action potential is reflected in a short duration steep increase in voltage followed by a rapid fall. Compared to patch clamp, sharp electrode intracellular recording is more difficult to perform, but allows recordings to be obtained for much longer periods of time. They measure the synaptic signals of cells with a high signal-to-noise ratio.
Rather than on or in the cell, extracellular recordings show changes in the activity of several cells surrounding a microelectrode. Alterations to the position and size of this electrode will change the nature of the measurement. These are referred to as unit recordings where APs are characterized by high frequency of activity on msec timescale. Often, action potential signals from multiple cells are recorded on the same electrode and one cell distinguished from the other using a process called spike sorting. Spike sorting uses computer algorithms to analyze the waveforms of the electrical activity and separate them based on their temporal profile, amplitude and other characteristics.
Microelectrode arrays (MEAs) are a form of extracellular recording, consisting of chips that contain multiple electrodes, typically arranged in a small grid. Rather than recording from a single electrode, action potential signals can be recorded from multiple electrodes simultaneously. The number of electrodes ranges from tens to thousands depending on the spatial resolution of the array and type of data required by the experiment. Different types of arrays can be used for a wide variety of in vitro and in vivo applications. MEA recordings provide multiple parameters of electrical activity, with firing rate and bursting rates as the most common to characterize APs.
Local field potentials are also extracellular recordings, but measure the synchronized electrical potential of a group of cells whose source may be difficult to determine. The signals from these cells will overlap and the recording will be a sum of all of the electrical activity. Commonly used in laminated structures with known anatomical inputs, stimulating electrodes are placed on the input presynaptic axonal field and electrical responses induced after a short synaptic delay represent neurotransmission from pre to postsynaptic neurons.
Optical measurements of action potential
A variety of optical techniques are used as indirect measurement of the action potential. These have the advantage of being higher throughput than electrophysiological approaches, but the disadvantage of having a slower temporal resolution. They are highly correlated with action potential generation, but are subject to some confounders and do not possess the temporal resolution of electrophysiological approaches. These include the use of Na+ or Ca++ sensitive dyes that fluoresce in response to the binding of one of these ions. Single APs are not detected, but changes in bulk ion concentration over a finite period of time primarily reflect the firing rate of the cells. Another optical technique uses dyes that are sensitive to changes in voltage or fluorescence resonance energy transfer (FRET) using specialized fluorophores that respond based on changes in membrane potential. Large changes in FRET fluorescence are indicative of changes in electrical activity. Under the correct conditions, FRET fluorescence can reflect changes in action potential generation.
For additional information on these techniques see Khadria, 2022 and Ogden, 1994.

Taxonomic applicability:
Action potentials or nerve impulses are rapid and transient electrical activity that are propagated in the membrane of excitable such as neurons and muscle cells. The same principal mechanism exists in all cells and therefore is independent of sex. Action potentials are present from fetal stages on in vertebrates and they are also present in invertebrates.

References:
Khadria A,2022. “Tools to Measure Membrane Potential of Neurons”. Biomedical Journal ,45 (5),749–62. https://doi.org/10.1016/j.bj.2022.05.007.
Ogden D(ed.) ,1994. Microelectrode techniques. The Plymouth Workshop Handbook. Cambridge, The Company of Biologists Ltd, 448pp.http://plymsea.ac.uk/id/eprint/7954/
OECD,2023 Initial Recommendations on Evaluation of Data from the Developmental Neurotoxicity (DNT) In-Vitro Testing Battery; Series on Testing and Assessment No. 377. Available at: https://one.oecd.org/document/ENV/CBC/MONO(2023)13/en/pdf